Hnf4a: innate immunity interactions
Curated in InnateDB. Organism: Mus musculus.

- Hnf4a physically interacts with Pck1 (physical interaction; Pck1 dna). electrophoretic mobility supershift assay, PMID 14722127
- SREBF1 interacts with Hnf4a (physical association). anti tag coimmunoprecipitation, epithelial cell, embryonic kidney cell line, PMID 14722127
- SREBF1 physically interacts with Hnf4a (physical interaction). pull down, PMID 14722127